Organism: Homo sapiens

Components:
- SLC3A2 (Amino acid transporter heavy chain SLC3A2, UniProt P08195-1)
- SLC7A6 (Y+L amino acid transporter 2, UniProt Q92536)

Reactome: R-HSA-379421
Evidence: biological system reconstruction evidence based on paralogy evidence used in manual assertion (ECO:0005546)
References: PMID 10903140, PMID 36830670, PMID 23940088, PMID 11311135

Complex: Y+LAT2-4F2 heteromeric amino acid transporter complex
Complex Portal accession: CPX-8188
Also called: SLC3A2-SLC7A6 complex; 4F2hc-Y+LAT2 complex; Y+LAT2-CD98 complex

L-type amino acid transporter which catalyses the transmembrane electroneutral antiport of cationic and neutral amino acids, such as phenylalanine, tyrosine, leucine, histidine, methionine, tryptophan, valine, isoleucine and alanine, and also cysteine in a sodium-dependent manner. Asymmetric antiporter, causing the basolateral efflux of cationic amino acids and influx of neutral amino acids together with sodium ions.

Properties: Heteromeric amino acid transporters comprise a heavy subunit (SLC3 family) and a light subunit, (SLC7 family) linked by a disulfide bridge. Heavy subunits are ancillary proteins required for trafficking the holotransporter to the plasma membrane, whereas the light subunits transport amino acids and confer substrate specificity to the heterodimer. Membrane transporters must undergo at least four different structural conformations for transport to occur: the outward open extracellular side, allowing the substrate to bind to the transporter; a closed conformation still facing the extracellular side (outward occluded); a closed conformation facing towards the intracellular side (inward occluded); and, finally, a conformation open towards the intracellular side (inward open) allowing the substrate to be released into the cytosol.

Gene Ontology: transmembrane transporter complex (GO:1902495); neutral L-amino acid transmembrane transporter activity (GO:0015175); amino acid import across plasma membrane (GO:0089718)